Increased, Serum creatinine leads to Occurrence, Cytoplasmic vacuolization (Renal tubule)
Key event relationship 813, AOP-Wiki
Upstream event: Increased, Serum creatinine
Downstream event: Occurrence, Cytoplasmic vacuolization (Renal tubule)

Taxa (evidence): Sprague-Dawley, human

Part of:
- Kidney dysfunction by decreased thyroid hormone (AOP 128)